A lipid-related gene of Rattus norvegicus (LIPID MAPS Proteome Database).

EC Number: 1.6.5.5
Catalytic Activity: NADPH + 2 quinone = NADP(+) + 2 semiquinone.
Function: Does not have alcohol dehydrogenase activity. Binds NADP and acts through a one-electron transfer process. Orthoquinones, such as 1,2-naphthoquinone or 9,10-phenanthrenequinone, are the best substrates (in vitro). May act in the detoxification of xenobiotics. Interacts with (AU)-rich elements (ARE) in the 3'-UTR of target mRNA species and enhances their stability. NADPH binding interferes with mRNA binding (By similarity)
Similarity: Belongs to the zinc-containing alcohol dehydrogenase family. Quinone oxidoreductase subfamily
Subcellular Location: Cytoplasm .
Subunit: Homotetramer
GO function: mRNA 3'-UTR binding (ISS); NADPH binding (ISS); NADPH:quinone reductase activity (ISS); zinc ion binding (IEA)
GO process: protein homotetramerization (IEA); xenobiotic catabolic process (ISS)
GO component: cytosol (ISS); extracellular vesicular exosome (IEA); Golgi apparatus (IEA)
Domains: Alcohol dehydrogenase GroES-like; Alcohol dehydrogenase superfamily, zinc-type; Alcohol dehydrogenase, C-terminal; GroES (chaperonin 10)-like; NAD(P)-binding domain; Quinone oxidoreductase/zeta-crystallin, conserved site

This is Cryz, crystallin, zeta (quinone reductase) (Rattus norvegicus).